Organism: Homo sapiens
Source: TCDB, family

Members (29):
1. ASTN1, ATRAID, CD44, CRB1, CRB2, CRIM1, CUBN, ITGB1, ITGBL1, LDLR, LRP1, LRP2, LRP4, LTBP1, LYVE1, NGFR, NOTCH1, RELN, SELENOP, SLIT1, SLIT2, SLIT3, SORL1, SSPOP, STAB1, TECTA, TENM1, TENM2, TNFRSF9

Category: Selenoprotein P Receptor (SelP-Receptor)